HJURP in PCa cells
HJURP promotes proliferation in prostate cancer cells through increasing CDKN1A degradation via the GSK3β/JNK signaling pathway. Wenjie Lai, et al. Cell Death Dis. 2021 Jun;12(6):583. PMC8184824, F6

HJURP inhibits the phosphorylation of GSK3β S9 and JNK T183/Y185, which activates the ubiquitin-dependent proteasomal degradation pathway of CDKN1A and ultimately promotes the proliferation of PCa cells. P phosphorylation, Ub ubiquitination.

Automatic matches of the figure's words to Homo sapiens gene names (unchecked): HJURP, GSK3B, CDKN1A
